EC 3.5.2.2: dihydropyrimidinase (BRENDA) (part 2 of 6)
Reaction: 5,6-dihydrouracil + H2O = 3-ureidopropanoate

Cerere, F.; Galli, G.; Morisi, F. Substrate and steric specificity of hydropyrimidine hydrase (1975), FEBS Lett., 57, 192-194.
Organisms: Bos taurus, Rattus norvegicus
Protein: calf [Bos taurus]; rat [Rattus norvegicus]
Natural substrates and products: hydantoin + H2O -> N-carbamoyl glycine [Rattus norvegicus, Bos taurus]
Substrates and products: 5,6-dihydrouracil + H2O -> 3-ureidopropionate [Rattus norvegicus, Bos taurus]; DL-5-benzylhydantoin + H2O -> ? [Bos taurus]; DL-5-isobutyl-hydantoin + H2O -> ? [Bos taurus]; DL-5-phenylhydantoin + H2O -> N-carbamoyl-D-phenylglycine [Rattus norvegicus, Bos taurus]; hydantoin + H2O <=> hydantoic acid [Bos taurus]
Source tissue: liver [Rattus norvegicus, Bos taurus]

Maz·s, B.; Buchowicz, J. Activity of enzymes involved in pyrimidine metabolism in the germinating wheat grains (1972), Phytochemistry, 11, 77-82.
Organisms: Triticum aestivum
Protein: wheat
Natural substrates and products: 5,6-dihydropyrimidine + H2O -> beta-ureido acid; hydantoin + H2O -> N-carbamoyl glycine
Substrates and products: 5,6-dihydrouracil + H2O -> 3-ureidopropionate
Source tissue: caryopsis

Wallach, D.P.; Grisolia, S. The purification and properties of hydropyrimidine hydrase (1956), J. Biol. Chem., 226, 277-288.
Organisms: Bos taurus, Columba sp., Rattus norvegicus
Protein: calf; beef [Bos taurus]; pigeon [Columba sp.]; rat [Rattus norvegicus]
Natural substrates and products: hydantoin + H2O -> N-carbamoyl glycine [Rattus norvegicus, Columba sp.]; hydantoin + H2O => N-carbamoyl glycine [Bos taurus]
Substrates and products: 5,6-dihydrouracil + H2O -> 3-ureidopropionate [Rattus norvegicus, Bos taurus, Columba sp.]; carbamoyl beta-aminoisobutyric acid + H2O -> ? [Rattus norvegicus, Bos taurus]; hydrothymine -> carbamoyl beta-aminoisobutyric acid [Rattus norvegicus]; hydrouracil + H2O -> N-carbamoyl beta-alanine [Rattus norvegicus]; inactive with carbamoyl beta-alanine amide, barbituric acid, imidazole 4,5-dicarboxylic acid, 5-(carboxymethylidine)hydantoin, orotic acid, 4,5-aminoimidazolecarboximide, urocanic acid and 5-(diphenyl)hydantoin [Bos taurus]; N-carbamoyl beta-alanine + H2O <=> 5,6-dihydrouracil [Rattus norvegicus, Bos taurus]
Metals and ions: Mg2+ (marked acceleration of carbamyl beta-alanine formation from hydrouracil, only slightly stimulatory with hydrothymine as substrate, no effect with hydantoin as substrate) [Bos taurus]; Mn2+ (marked acceleration of carbamoyl beta-alanine formation from hydrouracil) [Bos taurus]
Inhibitors (-): Mg2+ (slightly inhibitory with carbamoyl beta-alanine or carbamoyl beta-aminoisobutyric acid as substrates) [Bos taurus]; Sn2+ [Bos taurus]
KM: 2.1 mM for Hydrothymine [Bos taurus]; 117.5 mM for hydrouracil [Bos taurus]; 830 mM for hydantoin [Bos taurus]
kcat: 7 s-1 for Hydrothymine [Bos taurus]; 71.7 s-1 for hydrouracil [Bos taurus]; 450 s-1 for hydantoin [Bos taurus]
Specific activity: 66.2 µmol/min/mg [Bos taurus]
Source tissue: kidney [Rattus norvegicus, Bos taurus]; liver [Rattus norvegicus, Bos taurus, Columba sp.]
pH optimum: 8.2 (borate buffer, hydantoin as substrate) [Bos taurus]; 8.5 (hydantoin as substrate) [Bos taurus]
Storage: -20°C, stable for several months [Bos taurus]; 4°C, dialyzed against phosphate or veronal buffer, pH 6.9 and pH 8.6, without loss of activity [Bos taurus]

Dudley, K.H.; Buttler, T.C.; Bius, D.L. The role of dihydropyrimidinase in the metabolism of some hydantoin and succinimide drugs (1974), Drug Metab. Dispos., 2, 103-112.
Organisms: Bos taurus, Canis lupus familiaris, Cavia porcellus, Felis catus, Mus musculus, Oryctolagus cuniculus, Platyrrhini, Rattus norvegicus Sprague-Dawley, Rattus norvegicus
Protein: ox; calf [Bos taurus]; dog [Canis lupus familiaris]; guinea-pig [Cavia porcellus]; cat [Felis catus]; mouse [Mus musculus]; rabbit [Oryctolagus cuniculus]; rat [Rattus norvegicus]
Natural substrates and products: 5,6-dihydropyrimidine + H2O <=> beta-ureido acid [Rattus norvegicus, Bos taurus]; 5,6-dihydrothymine + H2O -> ? [Rattus norvegicus, Bos taurus, Rattus norvegicus Sprague-Dawley]; 5,6-dihydrouracil + H2O -> 3-ureidopropionate [Cavia porcellus, Mus musculus, Bos taurus, Oryctolagus cuniculus, Canis lupus familiaris]; hydantoin + H2O -> N-carbamoyl glycine [Cavia porcellus, Mus musculus, Rattus norvegicus, Bos taurus, Oryctolagus cuniculus, Canis lupus familiaris, Felis catus, Platyrrhini]
Substrates and products: 1-methylhydantoin + H2O -> 3-methylhydantoic acid [Rattus norvegicus, Canis lupus familiaris]; 3-ethylphenylhydantoin + H2O -> 2-phenylhydantoic acid [Canis lupus familiaris]; 3-methylphenylhydantoin + H2O -> 2-phenylhydantoic acid [Canis lupus familiaris]; 3-phenylhydantoin + H2O -> 2-phenylhydantoic acid [Canis lupus familiaris]; 5,6-dihydrouracil + H2O -> 3-ureidopropionate [Rattus norvegicus, Felis catus, Platyrrhini, Rattus norvegicus Sprague-Dawley]; alpha-phenylsuccinimide + H2O -> 2-phenylsuccinamic acid [Rattus norvegicus, Canis lupus familiaris]; D-2-phenylhydantoic acid + H2O <=> 5-phenylhydantoin (reverse reaction stereospecific, only D-isomer acts as substrate) [Rattus norvegicus]; dihydropyrimidine + H2O <=> N-carbamoyl amino acid [Rattus norvegicus, Bos taurus, Rattus norvegicus Sprague-Dawley]; DL-5-phenylhydantoin + H2O -> N-carbamoyl-D-phenylglycine [Cavia porcellus, Mus musculus, Bos taurus, Oryctolagus cuniculus, Canis lupus familiaris]; DL-5-phenylhydantoin + H2O <=> N-carbamoyl-D-phenylglycine [Rattus norvegicus, Rattus norvegicus Sprague-Dawley]; diphenylhydantoin and 5,5-disubstituted hydantoins like 5-ethyl-5-phenylhydantoin, 5,5-diphenylhydantoin, D-3-methyl-5-phenylhydantoin, D-3-ethyl-5-phenylhydantoin, alpha-methyl-alpha-phenylsuccinimide, N-methyl-alpha-phenylsuccinimide and alpha-ethyl-alpha-phenylglutarimide are no substrates [Rattus norvegicus, Rattus norvegicus Sprague-Dawley]; succinimide + H2O -> ? [Rattus norvegicus, Bos taurus]
Source tissue: kidney [Cavia porcellus, Mus musculus, Rattus norvegicus, Bos taurus, Oryctolagus cuniculus, Canis lupus familiaris, Felis catus, Platyrrhini]; liver [Cavia porcellus, Mus musculus, Rattus norvegicus, Bos taurus, Oryctolagus cuniculus, Canis lupus familiaris, Platyrrhini]
Storage: -20°C, stable for protracted periods [Rattus norvegicus]
Names used: 4,5-dihydropyrimidine amidohydrolase [Rattus norvegicus]

Jacob, E.; Henco, K.; Marcinowski, S.; Schenk, G. Verfahren zur Herstellung von mesophilen Mikroorganismen, die eine bei h๖herer Temperatur aktive D-Hydantoinase enthalten (1987), (BASF A. -6) Ger. Offen. DE3535987 A1, (Cl. C12N15/00), , 1-18.
Organisms: Thermus sp.
Protein: thermophilic bacterial strains, CBS 303.80 and CBS363.80, asporogenic gram-negative
Natural substrates and products: hydantoin + H2O -> N-carbamoyl glycine
Substrates and products: 5,6-dihydrouracil + H2O -> 3-ureidopropionate
Cloning: D-hydantoinase genes cloned and sequenced, Escherichia coli transformed with cosmid vectors, D-hydantoinase expressed and identified; expressed in Escherichia coli BL21
Application: medicine (D-amino acids for preparation of beta-lactam antibiotics like semisynthetic penicillins and cephalosporins such as ampicillin, amoxicillin and cefadroxyl, peptide hormones and pesticides)

Morin, A.; Leblanc, D.; Paleczek, A.; Hummel, W.; Kula, M.R. Comparison of seven microbial D-hydantoinases (1990), J. Biotechnol., 16, 37-48.
Organisms: Corynebacterium pseudodiphtheriticum, Corynebacterium pseudodiphtheriticum 14.10, Serratia liquefaciens, Serratia liquefaciens 1.15, Pseudomonas fluorescens, Pseudomonas putida
Protein: strains 1.2 and 1.9 [Pseudomonas fluorescens]; strains 2.2, 2.5; DSM 84, formerly classified as P. fluorescens [Pseudomonas putida]
Natural substrates and products: 5,6-dihydrouracil + H2O -> 3-ureidopropionate [Pseudomonas fluorescens, Pseudomonas putida, Serratia liquefaciens, Corynebacterium pseudodiphtheriticum, Serratia liquefaciens 1.15, Corynebacterium pseudodiphtheriticum 14.10]; hydantoin + H2O -> N-carbamoyl glycine [Pseudomonas fluorescens, Pseudomonas putida, Serratia liquefaciens, Corynebacterium pseudodiphtheriticum, Serratia liquefaciens 1.15, Corynebacterium pseudodiphtheriticum 14.10]
Molecular weight: 160000 Da (gel filtration) [Corynebacterium pseudodiphtheriticum]; 190000 Da [Pseudomonas putida]; 190000 Da (strain 2.2, gel filtration) [Pseudomonas putida]; 205000 Da (strain 2.5, gel filtration) [Pseudomonas putida]; 207000 Da (gel filtration) [Serratia liquefaciens]; 232000 Da (strain DSM 84, gel filtration) [Pseudomonas putida]; 235000 Da (strain 1.2 and 1.9, gel filtration) [Pseudomonas fluorescens]
pH optimum: 8 [Pseudomonas fluorescens, Serratia liquefaciens]; 8 (strain 84) [Pseudomonas putida]; 10 [Corynebacterium pseudodiphtheriticum]
pH range: 6-10 [Pseudomonas fluorescens, Pseudomonas putida, Serratia liquefaciens, Corynebacterium pseudodiphtheriticum]
Temperature optimum: 40-45 °C (strain 2.5) [Pseudomonas putida]; 45-55 °C [Serratia liquefaciens, Corynebacterium pseudodiphtheriticum]; 45-55 °C (strain 2.2 and 84) [Pseudomonas putida]; 45-55 °C (strain 1.2) [Pseudomonas fluorescens]; 57 °C (strain 14.10) [Corynebacterium pseudodiphtheriticum]; 57 °C (strain 1.9) [Pseudomonas fluorescens]
Temperature range: 22-60 °C [Pseudomonas fluorescens, Pseudomonas putida, Serratia liquefaciens, Corynebacterium pseudodiphtheriticum]
pH stability: 5-7 (strain 2.2, other strains more stable around pH 5) [Pseudomonas putida]; 5 [Corynebacterium pseudodiphtheriticum]; 5 (strain 84) [Pseudomonas putida]; 5.5-8.5 [Pseudomonas fluorescens, Pseudomonas putida]
Thermal stability: 30 °C (strain 2.2 and 84, stable activity for at least 50 h) [Pseudomonas putida]; 37 °C (stable up to at pH 5) [Pseudomonas fluorescens, Serratia liquefaciens]; 37 °C (strain 2.5) [Pseudomonas putida]; 45 °C (strains 1.2 and 1.9) [Pseudomonas fluorescens]; 57 °C (stable up to at above pH 8) [Corynebacterium pseudodiphtheriticum]
Application: nutrition [Pseudomonas fluorescens, Pseudomonas putida, Serratia liquefaciens, Corynebacterium pseudodiphtheriticum]

Runser, S.; Chinski, N.; Ohleyer, E. D-p-Hydroxyphenylglycine production from DL-5-p-hydroxyphenylglycine production from DL-5-p-hydroxyphenylhydantoin by Agrobacterium sp. (1990), Appl. Microbiol. Biotechnol., 33, 382-388.
Organisms: Agrobacterium sp., Agrobacterium sp. IP-I 671, Agrobacterium tumefaciens, Agrobacterium tumefaciens CIP 67.1, Arthrobacter crystallopoietes, Pseudomonas putida, Pseudomonas fluorescens
Protein: strain DSM 84 [Pseudomonas fluorescens]
Natural substrates and products: 5,6-dihydrouracil + H2O -> 3-ureidopropionate [Pseudomonas fluorescens, Pseudomonas putida, Agrobacterium tumefaciens, Arthrobacter crystallopoietes, Agrobacterium tumefaciens CIP 67.1]; hydantoin + H2O -> N-carbamoyl glycine [Pseudomonas fluorescens, Pseudomonas putida, Agrobacterium tumefaciens, Agrobacterium sp., Arthrobacter crystallopoietes]
Substrates and products: 2-imidazolidone + H2O -> ? [Agrobacterium sp.]; 2-thiohydantoin + H2O -> ? [Agrobacterium sp.]; 2-thiouracil + H2O -> ? [Agrobacterium sp., Agrobacterium sp. IP-I 671]; 5,5-dimethylhydantoin + H2O -> ? [Agrobacterium sp.]; 5,6-dihydrothymine + H2O -> ? [Pseudomonas putida, Agrobacterium sp., Arthrobacter crystallopoietes, Agrobacterium sp. IP-I 671]; 5,6-dihydrouracil + H2O -> 3-ureidopropionate [Agrobacterium sp., Agrobacterium sp. IP-I 671]; 6-azauracil + H2O -> ? [Agrobacterium sp., Agrobacterium sp. IP-I 671]; allantoin + H2O -> ? [Agrobacterium sp.]; dihydroorotic acid + H2O -> ? [Agrobacterium sp.]; DL-5-(2-methylthioethyl)-hydantoin + H2O -> N-carbamoyl-D-methionine [Pseudomonas fluorescens, Pseudomonas putida, Agrobacterium tumefaciens, Agrobacterium sp., Arthrobacter crystallopoietes, Agrobacterium tumefaciens CIP 67.1]; DL-5-(p-hydroxyphenyl)hydantoin + H2O -> N-carbamoyl-p-hydroxyphenylglycine [Pseudomonas putida, Arthrobacter crystallopoietes]; DL-5-(p-hydroxyphenyl)hydantoin + H2O -> N-carbamoyl-p-hydroxyphenylglycine (produces stereospecifically D-p-hydroxyphenylglycine) [Agrobacterium sp.]; DL-5-benzylhydantoin + H2O -> ? [Pseudomonas fluorescens, Pseudomonas putida, Agrobacterium tumefaciens, Agrobacterium sp., Arthrobacter crystallopoietes]; DL-5-carboxyethylhydantoin + H2O -> ? [Agrobacterium sp.]; DL-5-cyanoethylhydantoin + H2O -> ? [Agrobacterium sp.]; DL-5-isobutyl-hydantoin + H2O -> ? [Agrobacterium tumefaciens, Agrobacterium sp., Agrobacterium tumefaciens CIP 67.1]; DL-5-isopropylhydantoin + H2O -> N-carbamoyl-D-valine [Pseudomonas fluorescens, Agrobacterium tumefaciens, Agrobacterium sp., Agrobacterium tumefaciens CIP 67.1]; DL-5-sec-butylhydantoin + H2O -> ? [Agrobacterium tumefaciens, Agrobacterium sp., Agrobacterium tumefaciens CIP 67.1]; thymine + H2O -> ? [Agrobacterium sp.]; uracil + H2O -> ? [Agrobacterium sp., Agrobacterium sp. IP-I 671]; uric acid + H2O -> ? [Agrobacterium sp.]
Activators (+): 2-Thiouracil (induces biosynthesis of enzyme) [Agrobacterium sp.]
pH optimum: 9 [Pseudomonas fluorescens, Agrobacterium sp.]; 10 [Agrobacterium tumefaciens]; 10 (purified enzyme) [Agrobacterium sp.]
Temperature optimum: 45 °C [Pseudomonas putida]; 45 °C (resting cells used) [Agrobacterium sp.]; 50 °C [Agrobacterium sp.]; 55 °C [Pseudomonas fluorescens, Pseudomonas putida]; 55 °C (purified enzyme) [Agrobacterium sp.]; 55-60 °C [Agrobacterium sp.]
Temperature range: 25-75 °C [Agrobacterium sp.]
Purification: partially [Agrobacterium sp.]
Application: medicine (D-amino acids for preparation of beta-lactam antibiotics like semisynthetic penicillins and cephalosporins such as ampicillin, amoxicillin and cefadroxyl, peptide hormones and pesticides) [Pseudomonas putida, Agrobacterium sp.]

Jahnke, K.; Podschun, B.; Schnackerz, K.D.; Kautz, J.; Cook, P.F. Acid-base catalytic mechanism of dihydropyrimidinase from pH studies (1993), Biochemistry, 32, 5160-5166.
Organisms: Bos taurus, Sus scrofa
Protein: calf [Bos taurus]; pig [Sus scrofa]
Natural substrates and products: 5,6-dihydrouracil + H2O <=> 3-ureidopropionate [Sus scrofa, Bos taurus]; hydantoin + H2O -> N-carbamoyl glycine [Sus scrofa, Bos taurus]
Substrates and products: 5-bromo-5,6-dihydrouracil + H2O <=> ? [Sus scrofa, Bos taurus]; glutarimide + H2O -> ? [Sus scrofa, Bos taurus]; N-carbamoyl beta-alanine + H2O <=> 5,6-dihydrouracil [Sus scrofa, Bos taurus]
Inhibitors (-): 2,6-dipicolinic acid [Bos taurus, Sus scrofa]; 4-ureidobutyric acid [Sus scrofa]; 5-amino-n-valeric acid [Sus scrofa]; 8-Hydroxyquinoline-5-sulfonic acid [Bos taurus, Sus scrofa]; beta-Alanine [Sus scrofa]; glutaric acid monoamide [Sus scrofa]; N-Carbamoyl-beta-alanine [Sus scrofa]; propionic acid [Sus scrofa]; propionic acid amide [Sus scrofa]
Specific activity: 1.06 µmol/min/mg [Sus scrofa]
Source tissue: liver [Sus scrofa, Bos taurus]
Subunits: tetramer [Bos taurus]; tetramer (4 * 54000, SDS-PAGE) [Sus scrofa]
Molecular weight: 54000 Da (4 * 54000, SDS-PAGE) [Sus scrofa]; 210000 Da [Sus scrofa]

Kikugawa, M.; Kaneko, M.; Fujimoto-Sakata, S.; Maeda, M.; Kawasaki, K.; Takagi, T.; Tamaki, N. Purification, characterization and inhibition of dihydropyrimidinase from rat liver (1994), Eur. J. Biochem., 219, 393-399.
Organisms: Bos taurus, Homo sapiens, Rattus norvegicus
Protein: calf; bovine [Bos taurus]; human [Homo sapiens]; rat [Rattus norvegicus]
Natural substrates and products: 5,6-dihydropyrimidine + H2O <=> beta-ureido acid [Rattus norvegicus, Bos taurus]; 5,6-dihydrothymine + H2O <=> ? [Rattus norvegicus, Bos taurus]; 5,6-dihydrouracil + H2O <=> 3-ureidopropionate [Bos taurus]; hydantoin + H2O -> N-carbamoyl glycine [Homo sapiens]; hydantoin + H2O <=> N-carbamoyl glycine [Rattus norvegicus, Bos taurus]
Substrates and products: 1-methylhydantoin + H2O -> 3-methylhydantoic acid (poor substrate) [Rattus norvegicus]; 5,6-dihydrouracil + H2O <=> 3-ureidopropionate [Rattus norvegicus]; 5-bromo-5,6-dihydrouracil + H2O -> ? [Rattus norvegicus, Bos taurus]; 5-fluoro-5,6-dihydrouracil + H2O -> ? [Rattus norvegicus]; carbamoyl beta-aminoisobutyric acid + H2O -> ? [Rattus norvegicus, Bos taurus]; D-5-methylhydantoin + H2O -> N-carbamoyl-D-alanine [Bos taurus]; D-5-methylhydantoin + H2O -> N-carbamoyl-D-alanine (L-5-methylhydantoin is no substrate) [Rattus norvegicus]; dihydropyrimidine + H2O <=> N-carbamoyl amino acid [Rattus norvegicus, Bos taurus]; DL-5-isopropylhydantoin + H2O -> N-carbamoyl-D-valine (only D-isomer hydrolyzed) [Rattus norvegicus]; glutarimide + H2O -> ? [Rattus norvegicus, Bos taurus]; succinimide, dihydro-L-orotic-2-acid, dihydrouridine and dihydrothymidine are no substrates [Rattus norvegicus]; N-carbamoyl beta-alanine + H2O <=> 5,6-dihydrouracil [Rattus norvegicus, Bos taurus]
Metals and ions: Zn2+ (essential, metalloenzyme) [Rattus norvegicus, Bos taurus]
Inhibitors (-): 2,6-dipicolinic acid [Bos taurus, Rattus norvegicus]; 8-Hydroxyquinoline-5-sulfonic acid [Bos taurus, Rattus norvegicus]; N-Carbamoyl-beta-alanine (product inhibition) [Rattus norvegicus]; N-carbamoyl-beta-aminoisobutyric acid (product inhibition) [Rattus norvegicus]; Zn2+ (irreversible inhibition) [Rattus norvegicus]
KM: 0.017 mM for 5,6-Dihydrothymine (pH 8.2) [Rattus norvegicus]; 0.017 mM for 5-bromo-5,6-dihydrouracil (pH 8.2) [Rattus norvegicus]; 0.019 mM for 5,6-dihydrouracil (pH 7.0) [Rattus norvegicus]; 0.02 mM for 5,6-dihydrouracil (pH 8.2) [Rattus norvegicus]; 0.025 mM for 5-bromo-5,6-dihydrouracil (pH 7.0) [Rattus norvegicus]; 0.026 mM for 5,6-Dihydrothymine (pH 7.0) [Rattus norvegicus]; 1.19 mM for N-carbamoyl-beta-aminoisobutyric acid (pH 7.0) [Rattus norvegicus]; 1.59 mM for N-carbamoyl-beta-aminoisobutyric acid (pH 8.2) [Rattus norvegicus]; 1.92 mM for N-Carbamoyl-beta-alanine (pH 7.0) [Rattus norvegicus]; 2.26 mM for N-Carbamoyl-beta-alanine (pH 8.2) [Rattus norvegicus]
Specific activity: 14.8 µmol/min/mg [Rattus norvegicus]
Localisation: cytosol [Rattus norvegicus, Bos taurus]
Source tissue: ascites [Rattus norvegicus]; brain [Rattus norvegicus]; heart [Rattus norvegicus]; kidney [Rattus norvegicus, Bos taurus]; liver [Rattus norvegicus, Bos taurus]; lung [Rattus norvegicus]; small intestine [Rattus norvegicus]
Subunits: tetramer [Bos taurus]; tetramer (4 * 54000, SDS-PAGE) [Rattus norvegicus]
Molecular weight: 54000 Da (4 * 54000, SDS-PAGE) [Rattus norvegicus]; 215000 Da (gel filtration) [Rattus norvegicus]
Storage: 4°C, purified enzyme, 20% decrease in specific activity observed within 2 months [Rattus norvegicus]

Ishikawa, T.; Mukohara, Y.; Watabe, K.; Kobayashi, S.; Nakamura, H. Microbial conversion of DL-5-substituted hydantoins to the corresponding L-amino acids by Bacillus stearothermophilus NS1122A (1994), Biosci. Biotechnol. Biochem., 58, 265-270.
Organisms: Arthrobacter sp., Arthrobacter sp. DSM 3747, Bos taurus, Flavobacterium sp., Flavobacterium sp. AJ-3912, Geobacillus stearothermophilus, Pseudomonas fluorescens, Pseudomonas putida, Pseudomonas sp., Pseudomonas sp. NS671, Thermus sp., Geobacillus stearothermophilus NS1122A
Protein: DSM3747 [Arthrobacter sp., Arthrobacter sp. DSM 3747]; bovine [Bos taurus]; AJ-3912 [Flavobacterium sp., Flavobacterium sp. AJ-3912]; strains NS1122A and LU1220 [Geobacillus stearothermophilus]; thermophilic bacterial strains, CBS 303.80 and CBS363.80, asporogenic gram-negative [Thermus sp.]
Natural substrates and products: hydantoin + H2O -> N-carbamoyl glycine [Bos taurus, Geobacillus stearothermophilus, Pseudomonas fluorescens, Pseudomonas sp., Pseudomonas putida, Arthrobacter sp., Thermus sp., Flavobacterium sp., Pseudomonas sp. NS671, Arthrobacter sp. DSM 3747, Flavobacterium sp. AJ-3912]
Substrates and products: 5,6-dihydrouracil + H2O -> 3-ureidopropionate [Bos taurus, Geobacillus stearothermophilus, Pseudomonas fluorescens, Pseudomonas putida, Thermus sp., Flavobacterium sp., Flavobacterium sp. AJ-3912, Geobacillus stearothermophilus NS1122A]; D-5-(1-methylpropyl)hydantoin + H2O -> N-carbamoyl-D-isoleucine [Geobacillus stearothermophilus]; D-5-(2-methylthioethyl)hydantoin + H2O -> N-carbamoyl-D-methionine [Geobacillus stearothermophilus]; D-5-benzylhydantoin + H2O -> N-carbamoyl-D-phenylalanine [Geobacillus stearothermophilus]; D-5-isobutylhydantoin + H2O -> N-carbamoyl-D-leucine [Geobacillus stearothermophilus, Geobacillus stearothermophilus NS1122A]; D-5-isopropylhydantoin + H2O -> N-carbamoyl-D-valine [Geobacillus stearothermophilus, Geobacillus stearothermophilus NS1122A]; D-5-methylhydantoin + H2O -> N-carbamoyl-D-alanine [Bos taurus, Geobacillus stearothermophilus, Geobacillus stearothermophilus NS1122A]; L-5-(1-methylpropyl)hydantoin + H2O -> N-carbamoyl-L-isoleucine [Geobacillus stearothermophilus]; L-5-(2-methylthioethyl)hydantoin + H2O -> N-carbamoyl-L-methionine [Geobacillus stearothermophilus]; L-5-benzylhydantoin + H2O -> N-carbamoyl-L-phenylalanine [Geobacillus stearothermophilus]; L-5-isobutylhydantoin + H2O -> N-carbamoyl-L-leucine [Geobacillus stearothermophilus, Geobacillus stearothermophilus NS1122A]; L-5-methylhydantoin + H2O -> N-carbamoyl-L-alanine [Geobacillus stearothermophilus]
Metals and ions: Co2+ [Bos taurus]; Co2+ (stimulates production of L-methionine) [Geobacillus stearothermophilus]; Mn2+ [Bos taurus, Thermus sp.]; Mn2+ (stimulates production of L-methionine) [Geobacillus stearothermophilus]
Inhibitors (-): Cu2+ (CuSO4*5H2O strongly inhibits L-methionine production) [Geobacillus stearothermophilus]; Cu2+ [Pseudomonas fluorescens]; Zn2+ (ZnSO4*7H2O strongly inhibits L-methionine production) [Geobacillus stearothermophilus]
Subunits: tetramer [Bos taurus, Pseudomonas fluorescens]; tetramer (4 * 55000, SDS-PAGE) [Geobacillus stearothermophilus]; tetramer (4 * 55000-62000) [Arthrobacter sp.]
Molecular weight: 55000 Da (4 * 55000, SDS-PAGE) [Geobacillus stearothermophilus]; 155000-200000 Da [Arthrobacter sp.]; 200000 Da (gel filtration) [Geobacillus stearothermophilus]
pH optimum: 8 [Pseudomonas fluorescens]; 8 (resting cells) [Geobacillus stearothermophilus]; 9.5 [Pseudomonas putida]; 9.5 (L-5-methylhydantoin as substrate) [Geobacillus stearothermophilus]
Temperature optimum: 60 °C (L-5-methylhydantoin as substrate) [Geobacillus stearothermophilus]; 60-70 °C (resting cells) [Geobacillus stearothermophilus]
Cloning: DL-hydantoinase cloned from 172-kb native plasmid [Pseudomonas sp.]

Mukohara, Y.; Ishikawa, T.; Watabe, K.; Nakamura, H. A thermostable hydantoinase of Bacillus stearothermophilus NS1122A: Cloning, sequencing, and high expression of the enzyme gene, and some properties of the expressed enzyme (1994), Biosci. Biotechnol. Biochem., 58, 1621-1626.
Organisms: Bos taurus, Geobacillus stearothermophilus, Pseudomonas putida, Pseudomonas sp., Pseudomonas sp. NS671
Protein: bovine [Bos taurus]; strains NS1122A and LU1220 [Geobacillus stearothermophilus]
Natural substrates and products: hydantoin + H2O -> N-carbamoyl glycine [Bos taurus, Geobacillus stearothermophilus, Pseudomonas sp., Pseudomonas putida, Pseudomonas sp. NS671]
Substrates and products: 5,6-dihydrouracil + H2O -> 3-ureidopropionate [Bos taurus, Geobacillus stearothermophilus, Pseudomonas putida]; L-5-(2-methylthioethyl)hydantoin + H2O -> N-carbamoyl-L-methionine [Geobacillus stearothermophilus]
Metals and ions: Co2+ [Bos taurus, Geobacillus stearothermophilus]; Mn2+ [Bos taurus, Geobacillus stearothermophilus]
Inhibitors (-): 2,2'-dipyridyl [Geobacillus stearothermophilus, Pseudomonas putida]; EDTA (inhibition 43%) [Geobacillus stearothermophilus]; nitrilotriacetic acid (inhibition 42%) [Geobacillus stearothermophilus]; o-phenanthroline [Bos taurus, Geobacillus stearothermophilus, Pseudomonas putida]; p-hydroxymercuribenzoate [Geobacillus stearothermophilus, Pseudomonas putida]; trans-1,2-cyclohexandiaminetetraacetic acid (inhibition 42%) [Geobacillus stearothermophilus]
Subunits: oligomer (2 * 60000 + 2 * 62000 + 1 * 110000, room temperature, 2-mercaptoethanol, SDS-PAGE) [Geobacillus stearothermophilus]; tetramer [Bos taurus]; tetramer (4 * 52000, recombinant enzyme, SDS-PAGE) [Geobacillus stearothermophilus]
Molecular weight: 51720 Da (calculated from amino acid sequence) [Geobacillus stearothermophilus]; 52000 Da (4 * 52000, recombinant enzyme, SDS-PAGE) [Geobacillus stearothermophilus]; 60000 Da (2 * 60000 + 2 * 62000 + 1 * 110000, room temperature, 2-mercaptoethanol, SDS-PAGE) [Geobacillus stearothermophilus]; 62000 Da (2 * 60000 + 2 * 62000 + 1 * 110000, room temperature, 2-mercaptoethanol, SDS-PAGE) [Geobacillus stearothermophilus]; 110000 Da (SDS-PAGE, room temperature, 2-mercaptoethanol) [Geobacillus stearothermophilus]; 200000 Da (gel filtration) [Geobacillus stearothermophilus]
Temperature range: 40-80 °C [Geobacillus stearothermophilus]
Thermal stability: 40-80 °C (fairly thermostable, oligomer retains full activity at 40-60°C, still retains 98% initial activity at 70°C) [Geobacillus stearothermophilus]
Cloning: gene for thermostable hydantoinase cloned and overexpressed in Escherichia coli JM105, vector pAHN134 [Geobacillus stearothermophilus]
Purification: recombinant enzyme [Geobacillus stearothermophilus]
Application: medicine [Pseudomonas putida]; medicine (industrial production of L-amino acids) [Geobacillus stearothermophilus]

Durham, D.R.; Weber, J.E. Properties of D-hydantoinase from Agrobacterium tumefaciens and its use for the preparation of N-carabmyl D-amino acids (1995), Biochem. Biophys. Res. Commun., 216, 1095-1100.
Organisms: Agrobacterium sp., Agrobacterium sp. IP-I 671, Agrobacterium tumefaciens, Agrobacterium tumefaciens 47C
Natural substrates and products: 5,6-dihydrouracil + H2O -> 3-ureidopropionate [Agrobacterium tumefaciens, Agrobacterium tumefaciens 47C]; 5,6-dihydrouracil + H2O -> 3-ureidopropionate (purified preparation demonstrates no activity on this substrate) [Agrobacterium sp., Agrobacterium sp. IP-I 671]; hydantoin + H2O -> N-carbamoyl glycine [Agrobacterium tumefaciens, Agrobacterium sp.]
Substrates and products: 5,6-dihydrouracil + H2O -> 3-ureidopropionate [Agrobacterium sp., Agrobacterium sp. IP-I 671]; 5-hydroxymethylhydantoin + H2O -> ? [Agrobacterium tumefaciens]; DL-5-(2-methylthioethyl)-hydantoin + H2O -> N-carbamoyl-D-methionine [Agrobacterium tumefaciens, Agrobacterium sp.]; DL-5-benzylhydantoin + H2O -> ? [Agrobacterium sp.]; DL-5-benzylhydantoin + H2O -> ? (only slight activity) [Agrobacterium tumefaciens]; DL-5-isobutyl-hydantoin + H2O -> ? [Agrobacterium tumefaciens, Agrobacterium sp., Agrobacterium sp. IP-I 671, Agrobacterium tumefaciens 47C]; DL-5-isopropylhydantoin + H2O -> N-carbamoyl-D-valine [Agrobacterium tumefaciens, Agrobacterium sp., Agrobacterium sp. IP-I 671, Agrobacterium tumefaciens 47C]; DL-5-methylhydantoin -> ? [Agrobacterium tumefaciens]; DL-5-phenylhydantoin + H2O -> N-carbamoyl-D-phenylglycine [Agrobacterium tumefaciens]; DL-5-sec-butylhydantoin + H2O -> ? [Agrobacterium tumefaciens, Agrobacterium sp., Agrobacterium sp. IP-I 671, Agrobacterium tumefaciens 47C]; disubstituted hydantoins or 1-substituted hydantoins are no substrates [Agrobacterium tumefaciens, Agrobacterium tumefaciens 47C]
Specific activity: 1.44 µmol/min/mg (DL-hydantoin as substrate) [Agrobacterium tumefaciens]; 1.67 µmol/min/mg (DL-5-methylhydantoin as substrate) [Agrobacterium tumefaciens]
pH optimum: 10 [Agrobacterium tumefaciens, Agrobacterium sp.]
pH range: 6-11 (at 40°C) [Agrobacterium tumefaciens]
Temperature optimum: 70 °C [Agrobacterium tumefaciens, Agrobacterium sp.]
Application: synthesis [Agrobacterium tumefaciens]; synthesis (commercial production of optically pure amino acids for synthesis of antibiotics, pharmaceuticals, artificial sweeteners and biologically active peptides, food ingredients, pyrethroids, pesticides, antimicrobial and antiviral agents and other agrochemicals) [Agrobacterium tumefaciens]

Luksa, V.; Starkuviene, V.; Starkuviene, B.; Dagys, R. Purification and characterization of the D-hydantoinase from Bacillus circulans (1997), Appl. Biochem. Biotechnol., 62, 219-230.
Organisms: Agrobacterium sp., Agrobacterium sp. IP-I 671, Arthrobacter crystallopoietes, Geobacillus stearothermophilus, Niallia circulans, Pseudomonas fluorescens, Pseudomonas putida, Pseudomonas sp., Brevibacillus brevis
Protein: L-specific hydantoinase [Brevibacillus brevis]
Natural substrates and products: hydantoin + H2O -> N-carbamoyl glycine [Brevibacillus brevis, Geobacillus stearothermophilus, Pseudomonas fluorescens, Pseudomonas sp., Pseudomonas putida, Niallia circulans, Agrobacterium sp., Arthrobacter crystallopoietes]
Substrates and products: allantoin + H2O -> ? [Niallia circulans, Agrobacterium sp., Agrobacterium sp. IP-I 671]; DL-5-(2-methylthioethyl)-hydantoin + H2O -> N-carbamoyl-D-methionine [Pseudomonas fluorescens, Pseudomonas putida, Niallia circulans, Agrobacterium sp., Arthrobacter crystallopoietes, Agrobacterium sp. IP-I 671]; DL-5-benzylhydantoin + H2O -> ? [Pseudomonas fluorescens, Pseudomonas putida, Niallia circulans, Agrobacterium sp., Arthrobacter crystallopoietes, Agrobacterium sp. IP-I 671]; DL-5-butylhydantoin -> ? [Niallia circulans]; DL-5-isobutyl-hydantoin + H2O -> ? [Niallia circulans, Agrobacterium sp., Agrobacterium sp. IP-I 671]; DL-5-isopropylhydantoin + H2O -> N-carbamoyl-D-valine [Pseudomonas fluorescens, Niallia circulans, Agrobacterium sp., Agrobacterium sp. IP-I 671]; DL-5-methylhydantoin -> ? [Niallia circulans]; DL-5-phenylhydantoin + H2O -> N-carbamoyl-D-phenylglycine [Geobacillus stearothermophilus, Pseudomonas putida, Niallia circulans, Arthrobacter crystallopoietes]; DL-5-propylhydantoin -> ? [Niallia circulans]; 5,5-dimethylhydantoin is no substrate [Niallia circulans]
Inhibitors (-): p-hydroxymercuribenzoate [Geobacillus stearothermophilus, Niallia circulans, Pseudomonas fluorescens, Pseudomonas putida]
KM: 4.9 mM for DL-5-isobutylhydantoin [Niallia circulans]; 5.8 mM for allantoin [Niallia circulans]; 6.8 mM for DL-5-benzylhydantoin [Niallia circulans]; 12.8 mM for DL-5-butylhydantoin [Niallia circulans]; 17.2 mM for DL-5-isopropylhydantoin [Niallia circulans]; 25.6 mM for DL-5-propylhydantoin [Niallia circulans]; 27.8 mM for DL-5-methylhydantoin [Niallia circulans]; 40.7 mM for DL-5-(2-methylthioethyl)hydantoin [Niallia circulans]; 58.8 mM for DL-5-phenyllhydantoin [Niallia circulans]; 105.4 mM for hydantoin [Niallia circulans]
Specific activity: 43.8 µmol/min/mg [Niallia circulans]
Subunits: tetramer [Geobacillus stearothermophilus, Pseudomonas fluorescens, Arthrobacter crystallopoietes]; tetramer (4 * 53000, SDS-PAGE) [Niallia circulans]; tetramer (4 * 54000, gel filtration, denaturing conditions) [Niallia circulans]
Molecular weight: 53000 Da (4 * 53000, SDS-PAGE) [Niallia circulans]; 54000 Da (4 * 54000, gel filtration, denaturing conditions) [Niallia circulans]; 212000 Da (gel filtration) [Niallia circulans]
pH optimum: 8-10 [Niallia circulans]
Temperature optimum: 75 °C (DL-5-isopropylhydantoin as substrate) [Niallia circulans]
pH stability: 8.5-9.5 (most stable in this range) [Niallia circulans]
Thermal stability: 60 °C [Geobacillus stearothermophilus, Pseudomonas putida]; 60 °C (stable up to, retains full activity on heating at 40°C for 8 h, retains 75% original activity at 62.5°C for 8 h) [Niallia circulans]
Storage: -20°C, 5 mM Tris buffer pH 8.5, 0.05 mM MnCl2, 50% initial activity left after 6 months [Niallia circulans]; 4°C, 5 mM Tris buffer pH 8.5, 0.05 mM MnCl2, retains full activity 1 month [Niallia circulans]
Organic solvents: SDS [Niallia circulans]
Application: synthesis (commercial production of optically pure amino acids for synthesis of antibiotics, pharmaceuticals, artificial sweeteners and biologically active peptides, food ingredients, pyrethroids, pesticides, antimicrobial and antiviral agents and other agrochemicals) [Geobacillus stearothermophilus, Niallia circulans]

Seung-Goo, L.; Dong-Cheol, L.; Hak-Sung, K. Purification and characterization of thermostable D-hydantoinase from thermophilic Bacillus stearothermophilus SD-1 (1997), Appl. Biochem. Biotechnol., 62, 251-266.
Organisms: Agrobacterium sp., Geobacillus stearothermophilus, Geobacillus stearothermophilus SD-1, Pseudomonas fluorescens, Pseudomonas putida, Rattus norvegicus, Thermus sp., Bos taurus
Protein: calf; bovine [Bos taurus]
Natural substrates and products: 5,6-dihydrouracil + H2O -> 3-ureidopropionate [Bos taurus, Geobacillus stearothermophilus, Pseudomonas fluorescens, Pseudomonas putida, Thermus sp., Geobacillus stearothermophilus SD-1]; hydantoin + H2O -> N-carbamoyl glycine [Rattus norvegicus, Bos taurus, Geobacillus stearothermophilus, Pseudomonas fluorescens, Pseudomonas putida, Thermus sp., Agrobacterium sp., Geobacillus stearothermophilus SD-1]
Substrates and products: 5,6-dihydrouracil + H2O -> 3-ureidopropionate [Rattus norvegicus, Agrobacterium sp.]; DL-5-(p-hydroxyphenyl)hydantoin + H2O -> N-carbamoyl-p-hydroxyphenylglycine [Geobacillus stearothermophilus, Pseudomonas putida, Agrobacterium sp., Geobacillus stearothermophilus SD-1]; DL-5-phenylhydantoin + H2O -> N-carbamoyl-D-phenylglycine [Rattus norvegicus, Bos taurus, Geobacillus stearothermophilus, Pseudomonas putida, Geobacillus stearothermophilus SD-1]; hydantoin + H2O -> hydantoic acid [Bos taurus, Geobacillus stearothermophilus, Pseudomonas fluorescens, Thermus sp., Geobacillus stearothermophilus SD-1]
Metals and ions: Mn2+ [Bos taurus, Thermus sp.]; Mn2+ (requires 1 ion per molecule of enzyme for activity) [Geobacillus stearothermophilus]
Inhibitors (-): Cu2+ [Geobacillus stearothermophilus, Pseudomonas fluorescens]; N-Carbamoyl-glycine (competitive inhibition) [Geobacillus stearothermophilus]; Zn2+ [Geobacillus stearothermophilus, Rattus norvegicus]
KM: 1.1 mM for dihydrouracil [Geobacillus stearothermophilus]; 32.1 mM for phenylhydantoin [Geobacillus stearothermophilus]; 47.2 mM for p-hydroxyphenylhydantoin [Geobacillus stearothermophilus]; 340 mM for hydantoin [Geobacillus stearothermophilus]
Specific activity: 148.6 µmol/min/mg [Geobacillus stearothermophilus]
Source tissue: liver [Rattus norvegicus, Bos taurus]
Subunits: dimer [Thermus sp.]; dimer (2 * 54000, SDS-PAGE) [Geobacillus stearothermophilus]; dimer (2 * 51100, mass spectrometric analysis) [Geobacillus stearothermophilus]
Molecular weight: 51050 Da (determined by mass spectrometer) [Geobacillus stearothermophilus]; 51100 Da (2 * 51100, mass spectrometric analysis) [Geobacillus stearothermophilus]; 54000 Da (2 * 54000, SDS-PAGE) [Geobacillus stearothermophilus]; 102100 Da (mass spectrometric analysis) [Geobacillus stearothermophilus]; 133900 Da (gel filtration) [Geobacillus stearothermophilus]
pH optimum: 8 [Geobacillus stearothermophilus, Pseudomonas fluorescens]; 8.8 [Geobacillus stearothermophilus]
Temperature optimum: 65 °C (hydantoin as substrate) [Geobacillus stearothermophilus]; 70 °C [Agrobacterium sp.]; 70 °C (DL-p-hydroxyphenylhydantoin as substrate) [Geobacillus stearothermophilus]
pH stability: 5.5 (remains stable at pH values higher than) [Geobacillus stearothermophilus]
Thermal stability: 60 °C [Pseudomonas putida]; 60 °C (stable up to) [Geobacillus stearothermophilus]; 70 °C (treatment for 30 min, 20% activity remains) [Agrobacterium sp.]; 80 °C (half-life 30 min) [Geobacillus stearothermophilus]
Cloning: D-hydantoinase genes cloned and sequenced, Escherichia coli transformed with cosmid vectors, D-hydantoinase expressed and identified [Thermus sp.]; expressed in Escherichia coli BL21 [Thermus sp.]
Application: synthesis [Thermus sp.]; synthesis (commercial production of optically pure amino acids for synthesis of antibiotics, pharmaceuticals, artificial sweeteners and biologically active peptides, food ingredients, pyrethroids, pesticides, antimicrobial and antiviral agents and other agrochemicals) [Geobacillus stearothermophilus]